Relations of Homo sapiens HTR7P1 in Comparative Toxicogenomics Database, through Pathway Commons

HTR7P1 is affected by aflatoxin B1 [PMID 27153756]; entinostat [PMID 27188386]; methylmercury chloride [PMID 28001369]; paracetamol [PMID 29067470]; silicon dioxide [PMID 25895662]; valproic acid [PMID 23179753, 24383497, 25192806, 25979313, 27188386, 28001369]; vorinostat [PMID 27188386].